(2S)-2-aminobutanoate + 2-oxoglutarate = 2-oxobutanoate + L-glutamate
Rhea reaction RHEA:70223

Participants:
- (2S)-2-aminobutanoate [L-α-aminobutyrate zwitterion]: CHEBI:74359; formula C4H9NO2, charge 0; SMILES CC[C@H]([NH3+])C(=O)[O-]
- 2-oxoglutarate [2-oxoglutarate(2−)]: CHEBI:16810; formula C5H4O5, charge -2; SMILES O=C([O-])CCC(=O)C(=O)[O-]
- 2-oxobutanoate: CHEBI:16763; formula C4H5O3, charge -1; SMILES CCC(=O)C(=O)[O-]
- L-glutamate [L-glutamate(1−)]: CHEBI:29985; formula C5H8NO4, charge -1; SMILES [NH3+][C@@H](CCC(=O)[O-])C(=O)[O-]
Reaction SMILES (left to right): CC[C@H]([NH3+])C(=O)[O-].O=C([O-])CCC(=O)C(=O)[O-]>>CCC(=O)C(=O)[O-].[NH3+][C@@H](CCC(=O)[O-])C(=O)[O-]
Status: approved, chemically balanced.
Gene Ontology function: GO:0120554 (2S)-2-aminobutanoate:2-oxoglutarate transaminase activity
Cross-references: KEGG R10991; MetaCyc RXN-20408

Enzymes curated in Swiss-Prot (11 proteins, 11 organisms):
- Homo sapiens (Human): GOT1, Aspartate aminotransferase, cytoplasmic (P17174; physiological direction right-to-left; experimental; PMID:27827456)
- Bos taurus (Bovine): GOT1, Aspartate aminotransferase, cytoplasmic (P33097; physiological direction right-to-left; by similarity)
- Equus caballus (Horse): GOT1, Aspartate aminotransferase, cytoplasmic (P08906; physiological direction right-to-left; by similarity)
- Gallus gallus (Chicken): GOT1, Aspartate aminotransferase, cytoplasmic (P00504; physiological direction right-to-left; by similarity)
- Macaca fascicularis (Crab-eating macaque) (Cynomolgus monkey): GOT1, Aspartate aminotransferase, cytoplasmic (Q4R5L1; physiological direction right-to-left; by similarity)
- Mus musculus (Mouse): Got1, Aspartate aminotransferase, cytoplasmic (P05201; physiological direction right-to-left; by similarity)
- Oryctolagus cuniculus (Rabbit): GOT1, Aspartate aminotransferase, cytoplasmic (P12343; physiological direction right-to-left; by similarity)
- Pan troglodytes (Chimpanzee): GOT1, Aspartate aminotransferase, cytoplasmic (A5A6K8; physiological direction right-to-left; by similarity)
- Pongo abelii (Sumatran orangutan) (Pongo pygmaeus abelii): GOT1, Aspartate aminotransferase, cytoplasmic (Q5R691; physiological direction right-to-left; by similarity)
- Rattus norvegicus (Rat): Got1, Aspartate aminotransferase, cytoplasmic (P13221; physiological direction right-to-left; by similarity)
- Sus scrofa (Pig): GOT1, Aspartate aminotransferase, cytoplasmic (P00503; physiological direction right-to-left; by similarity)

Literature: PMID:27827456
